Caption: Schematic representation of the roles of Ptiwi proteins in sRNA pathways. SiRNA pathway (left): In vegetative cells, dsRNA may be formed by the pairing of sense and antisense aberrant transcripts during transgene-induced silencing, or imported from the food vacuoles during dsRNA-induced silencing. Primary siRNAs generated through the action of Dcr1 and different RdRPs () are then be loaded onto Ptiwi13 and/or Ptiwi14, resulting in cleavage of homologous mRNAs at least in the case of dsRNA-induced silencing. In that case, further RdRP activity using the mRNA as a template would generate antisense secondary siRNAs which may be loaded onto Ptiwi12 and Ptiwi15 to amplify the silencing response. ScnRNA pathway (right): promiscuous bidirectional transcription of the MAC genome occurs at low levels during vegetative growth. Upon meiosis, bidirectional transcription of the MIC genome forms dsRNA which is cleaved into scnRNA duplexes by Dcl2 and Dcl3. The guide strands of scnRNAs are then loaded onto Ptiwi01 and Ptiwi09 in the cytoplasm and transported to the old MAC where they would scan nascent transcripts with the help of the Nowa1 and 2 proteins. ScnRNAs able to find a perfect match would be sequestered or degraded, so that only those homologous to MIC-specific sequences would later be available to target epigenetic modifications on these sequences in the developing new MAC, eventually leading to their elimination.
Paper: Functional specialization of Piwi proteins in Paramecium tetraurelia from post-transcriptional gene silencing to genome remodelling. Khaled Bouhouche, et al. Nucleic Acids Res. 2011 May;39(10):4249-4264. PMC3105430, Figure 7
Pathway figure: Schematic representation of the roles of Ptiwi proteins in sRNA pathways
